Drug: Naranol hydrochloride (USAN)
KEGG drug D02674

## Properties
- Formula: C18H21NO2. HCl
- Exact mass: 319.1339
- Mol weight: 319.8258

## Efficacy
- Antipsychotic

## Cross-references
- CAS: 34256-91-2
- PubChem: 17396843
- LigandBox: D02674
